Triacylglycerol (18:1(9Z)/18:1(11Z)/18:1(11Z)) (cpd30595) in ModelSEED biochemistry

Formed in:
- 1,2-Diacyl-sn-glycerol (1-(9Z)-octadecenoyl,2-(11Z)-octadecenoyl, 18:1(9Z)/18:1(11Z)) + (11Z)-octadecenoyl-coa <=> CoA + Triacylglycerol (18:1(9Z)/18:1(11Z)/18:1(11Z)) (rxn34831)
- 1,2-Diacyl-sn-glycerol (1-(9Z)-octadecenoyl,2-(11Z)-octadecenoyl, 18:1(9Z)/18:1(11Z)) + 1-hexadecanoyl,2-(11Z)-octadecenoyl-sn-glycerol 3-phosphate <=> 1-hexadecanoyl-sn-glycerol 3-phosphate + Triacylglycerol (18:1(9Z)/18:1(11Z)/18:1(11Z)) (rxn35068)
- 1,2-Diacyl-sn-glycerol (1-(9Z)-octadecenoyl,2-(11Z)-octadecenoyl, 18:1(9Z)/18:1(11Z)) + 1-(11Z)-octadecenoyl,2-(11Z)-octadecenoyl-sn-glycerol 3-phosphate <=> 1-octadec-11-enoyl-sn-glycerol 3-phosphate + Triacylglycerol (18:1(9Z)/18:1(11Z)/18:1(11Z)) (rxn35069)
- 1,2-Diacyl-sn-glycerol (1-(9Z)-octadecenoyl,2-(11Z)-octadecenoyl, 18:1(9Z)/18:1(11Z)) + 1-(9Z)-octadecenoyl,2-(11Z)-octadecenoyl-sn-glycerol 3-phosphate <=> 1-octadec-9-enoyl-sn-glycerol 3-phosphate + Triacylglycerol (18:1(9Z)/18:1(11Z)/18:1(11Z)) (rxn35070)
Consumed in:
- H2O + Triacylglycerol (18:1(9Z)/18:1(11Z)/18:1(11Z)) <=> H+ + octadecenoate + 1,2-Diacyl-sn-glycerol (1-(9Z)-octadecenoyl,2-(11Z)-octadecenoyl, 18:1(9Z)/18:1(11Z)) (rxn35125)